Glycan: (Man)2 (Ino-P)1
KEGG glycan G11301

Properties:
* Mass: 324.3 (Ino-P)
* Composition: (Man)2 (Ino-P)1

Cross-references:
* GlyTouCan: G77384RA
* JCGGDB: JCGG-STR019472

References:
* Jennemann R et al. Glycoinositolphosphosphingolipids (basidiolipids) of higher mushrooms. Eur J Biochem 268:1190-205 (2001) PMID:11231270
